Caption: Schematic representation of glucocorticoid-like mechanism of action of escin. The administration of escin is able to both block 11-beta-HSD2 (11-β-hydroxysteroid dehydrogenase type 2) and induce the expression of GR (glucocorticoid receptor) that binding to GC (glucocorticoid) blocks the activation of NF-KB (nuclear factor kappa-light-chain-enhancer of activated B cells) pathway as well as the transcription of proinflammatory mediators (eg, Interleukin-1beta and tumor necrosis factor (TNF)-alfa) that normally activates IkB (inhibitor of kB) pathway and iNOS (inducible nitric oxide synthase). Moreover, the GC-GR complex blocks the activation of MDA (methylenedioxyamphetamine) and induces the transcription of antioxidant mediators (ie, super oxide dismutase, SOD; glutathione, GSH).
Paper: Glucocorticoid-Like Activity of Escin: A New Mechanism for an Old Drug. Luca Gallelli, et al. Drug Des Devel Ther. 2021;15:699-704. PMC7917317, F1
Pathway figure: Glucocorticoid-like mechanism of action of escin
